5 reactions in ModelSEED biochemistry, ordered through shared intermediates.

1. CTP:alpha-D-glucose-1-phosphate cytidylyltransferase (rxn00702): CTP + H+ + Glucose-1-phosphate <=> PPi + CDP-glucose. EC 2.7.7.33; dG'0 0.2 +/- 0.2 kcal/mol (openTECR)
2. CDPglucose 4,6-hydro-lyase (rxn01750): CDP-glucose => H2O + CDP-4-dehydro-6-deoxy-D-glucose. EC 4.2.1.45
3. CDP-4-dehydro-3,6-dideoxy-D-glucose:NAD+ 3-oxydoreductase (rxn02432): H2O + NAD + CDP-4-dehydro-3,6-dideoxy-D-glucose <=> NADH + H+ + CDP-4-dehydro-6-deoxy-D-glucose. EC 1.17.1.1
4. CDP-4-dehydro-3,6-dideoxy-D-glucose:NADP+ 3-oxydoreductase (rxn02433): H2O + NADP + CDP-4-dehydro-3,6-dideoxy-D-glucose <=> NADPH + H+ + CDP-4-dehydro-6-deoxy-D-glucose. EC 1.17.1.1
5. cytidine diphosphate 4-keto-6-deoxy-D-glucose-3-dehydrogenase (rxn17146): H2O + CDP-4-dehydro-3,6-dideoxy-D-glucose + NAD-P-OR-NOP <=> H+ + CDP-4-dehydro-6-deoxy-D-glucose + NADH-P-OR-NOP. EC 1.17.1.1

These steps belong to the MetaCyc pathway CDP-4-dehydro-3,6-dideoxy-D-glucose biosynthesis.
Classes: CDP-sugar Biosynthesis; Sugar Nucleotide Biosynthesis; Sugar Biosynthesis; Carbohydrate Biosynthesis
Contained in: superpathway of CDP-glucose-derived O-antigen building blocks biosynthesis